# Ict1, immature colon carcinoma transcript 1 (Macaca mulatta)

Lipid-related gene in the LIPID MAPS Proteome Database (LMP013231). Gene ID 303673. UniProt D3ZDP2.

Alternate names: peptidyl-tRNA hydrolase ICT1, mitochondrial;
Map Location: 10q32.3